Pathway figure: Model for Nrf2-mediated regulation of aging
Paper: Activation of genes involved in xenobiotic metabolism is a shared signature of mouse models with extended lifespan. Michael J. Steinbaugh, et al. Am J Physiol Endocrinol Metab. 2012 Aug 15;303(4):E488-E495. PMC3423099, F6

Caption: Model for Nrf2-mediated regulation of aging. Nrf2 is a stress-responsive transcription factor that regulates expression of multiple protective genes, including XMEs. Activation of XMEs may protect cells from damage and could, in principle, help delay aging. Nrf2 is negatively regulated by Keap1 protein, which promotes rapid turnover of Nrf2 by the proteasome. Keap1 contains multiple cysteine residues, which are oxidized under stressful conditions, or by chemical Nrf2 activators, such as tBHQ, resulting in conformational changes that release bound Nrf2. Nrf2 can then translocate to the nucleus and induce transcription of XMEs through antioxidant response elements (ARE) and may also interact with nuclear receptors (NR) or xenobiotic response elements (XRE). Nrf2 may also be repressed by GH/IGF-I signaling or the target of rapamycin (TOR) pathway. CR and rapamycin treatment may enhance Nrf2 activity through attenuation of these signaling pathways.
